Regulon: NikR regulon
Species: Desulfovibrio piger ATCC 29098
Database: RegPrecise 3
Biological process: Nickel homeostasis
Effector: Nickel ion, (Ni2+)
Regulator family: NikR
Regulator locus tag: DESPIG_01530
Regulog: NikR - Desulfovibrionales
Regulator type: Transcription factor
Regulation mode: repressor
Size: 5 genes in 1 operons
Method: comparative genomics reconstruction; positions are relative to the first gene's start codon

Regulated operons:
Operon nikK-nikM-nikL-nikQ-nikO
  Site: GTGTAAA-(13)-CTAACGC at -134 (score 5.2)
  nikK (DESPIG_00816): Additional periplasmic component NikK of nickel ECF transporter
  nikM (DESPIG_00817): Substrate-specific component NikM of nickel ECF transporter
  nikL (DESPIG_00818): Additional component NikL of nickel ECF transporter
  nikQ (DESPIG_00819): Transmembrane component NikQ of energizing module of nickel ECF transporter
  nikO (DESPIG_00820): ATPase component NikO of energizing module of nickel ECF transporter
